Pathway: lipopolysaccharide biosynthesis
Organism: Ectopseudomonas mendocina (strain ymp) (Pseudomonas mendocina)

Class: Bacterial outer membrane biogenesis

Member: 2-dehydro-3-deoxyphosphooctonate aldolase, gene kdsA (Pmen_3034), UniProt A4XWS2, EC 2.5.1.55
  D-arabinose 5-phosphate + phosphoenolpyruvate + H2O = 3-deoxy-alpha-D-manno-2-octulosonate-8-phosphate + phosphate [RHEA:14053]
  Location: Cytoplasm
  Evidence for the pathway: by sequence model
Member: 3-deoxy-manno-octulosonate cytidylyltransferase, gene kdsB (Pmen_1616), UniProt A4XSR4, EC 2.7.7.38
  3-deoxy-alpha-D-manno-oct-2-ulosonate + CTP = CMP-3-deoxy-beta-D-manno-octulosonate + diphosphate [RHEA:23448]
  Location: Cytoplasm
  Function: Activates KDO (a required 8-carbon sugar) for incorporation into bacterial lipopolysaccharide in Gram-negative bacteria.
  Evidence for the pathway: by sequence model
